A human disease entry

Genes
- (POF1) FMR1 (fragile X messenger ribonucleoprotein 1)
- (POF2A) DIAPH2 (diaphanous related formin 2)
- (POF2B) POF1B (POF1B actin binding protein)
- (POF3) FOXL2 (forkhead box L2)
- (POF4) BMP15 (bone morphogenetic protein 15)
- (POF5) NOBOX (NOBOX oogenesis homeobox)
- (POF6) FIGLA (folliculogenesis specific bHLH transcription factor)
- (POF7) NR5A1 (nuclear receptor subfamily 5 group A member 1)
- (POF8) STAG3 (STAG3 cohesin complex component)
- (POF9) HFM1 (helicase for meiosis 1)
- (POF10) MCM8 (minichromosome maintenance 8 homologous recombination repair factor)
- (POF11) ERCC6 (ERCC excision repair 6, chromatin remodeling factor)
- (POF12) SYCE1 (synaptonemal complex central element protein 1)
- (POF13) MSH5 (mutS homolog 5)
- (POF14) GDF9 (growth differentiation factor 9)
- (POF15) FANCM (FA complementation group M)
- (POF16) BNC1 (basonuclin zinc finger protein 1)
- (POF17) XRCC2 (X-ray repair cross complementing 2)
- (POF18) C14orf39 (chromosome 14 open reading frame 39)
- (POF19) HSF2BP (heat shock transcription factor 2 binding protein)
- (POF20) MSH4 (mutS homolog 4)
- (POF21) TP63 (tumor protein p63)
- (POF22) KASH5 (KASH domain containing 5)
- (POF23) MEIOB (meiosis specific with OB-fold)
- (POF24) SYCP2L (synaptonemal complex protein 2 like)
- (POF25) SPATA22 (spermatogenesis associated 22)
- (POF26) MGA (MAX dimerization protein MGA)

Pathways
- Ovarian steroidogenesis (hsa04913)
- Cytokine-cytokine receptor interaction (hsa04060)
- Cortisol synthesis and secretion (hsa04927)

Networks
- Double-strand break repair (nt06506)
- Interstrand crosslink repair (nt06508)
- Epigenetic regulation by Polycomb complexes (nt06523)
- Cytoskeleton in neurons (nt06541)

Drugs
- Estradiol

Name of this disease: Premature ovarian failure
KEGG disease H00627
Category: Reproductive system disease

Premature ovarian failure (POF) is characterized by amenorrhea before the age of 40 years with elevated levels of gonadotrophin (LH and FSH) and low levels of gonadal hormones (estrogens and inhibins). The causes of POF can be categorized into genetic and environmental mechanisms. X chromosome defects such as Turner syndrome or trisomy X as well as many genes including BMP15 andFMR1 are associated with POF development. For the environmental causes, medical intervention including surgeries and chemotherapies may lead to POF. Autoimmune ovarian failure consists another large category of POF.

Classification
- Human diseases in ICD-11 classification > 16 Diseases of the genitourinary system > Diseases of the female genital system > GA30  Menopausal or certain specified perimenopausal disorders
- Pathway-based classification of diseases > Replication and repair > nt06506  Double-strand break repair
- Pathway-based classification of diseases > Replication and repair > nt06508  Interstrand crosslink repair
- Pathway-based classification of diseases > Cellular process > nt06523  Epigenetic regulation by Polycomb complexes
- Pathway-based classification of diseases > Cellular process > nt06541  Cytoskeleton in neurons

Comment
- For galactosemia, see H00070.

Cross-references
- ICD-11: GA30.6
- MeSH: D016649
- OMIM: 311360 300511 300604 608996 300510 611548 612310 612964 615723 615724 612885 616946 616947 617442 618014 618096 618723 619146 619203 619245 619938 620311 620548 620686 620840 621002 621065

References
- Beck-Peccoz P and Persani L. Premature ovarian failure. Orphanet J Rare Dis 1:9 (2006) PMID:16722528 [description, gene]
- Cordts EB et al. Genetic aspects of premature ovarian failure: a literature review. Arch Gynecol Obstet 283:635-43 (2011) PMID:21188402 [description, gene]
- Bretherick KL et al. FMR1 repeat sizes in the gray zone and high end of the normal range are associated with premature ovarian failure. Hum Genet 117:376-82 (2005) PMID:16078053 [POF1]
- Bione S et al. A human homologue of the Drosophila melanogaster diaphanous gene is disrupted in a patient with premature ovarian failure: evidence for conserved function in oogenesis and implications for human sterility. Am J Hum Genet 62:533-41 (1998) PMID:9497258 [POF2A]
- Lacombe A et al. Disruption of POF1B binding to nonmuscle actin filaments is associated with premature ovarian failure. Am J Hum Genet 79:113-9 (2006) PMID:16773570 [POF2B]
- Harris SE et al. Identification of novel mutations in FOXL2 associated with premature ovarian failure. Mol Hum Reprod 8:729-33 (2002) PMID:12149404 [POF3]
- Di Pasquale E et al. Identification of new variants of human BMP15 gene in a large cohort of women with premature ovarian failure. J Clin Endocrinol Metab 91:1976-9 (2006) PMID:16464940 [POF4]
- Qin Y et al. NOBOX homeobox mutation causes premature ovarian failure. Am J Hum Genet 81:576-81 (2007) PMID:17701902 [POF5]
- Zhao H et al. Transcription factor FIGLA is mutated in patients with premature ovarian failure. Am J Hum Genet 82:1342-8 (2008) PMID:18499083 [POF6]
- Lourenco D et al. Mutations in NR5A1 associated with ovarian insufficiency. N Engl J Med 360:1200-10 (2009) PMID:19246354 [POF7]
- Caburet S et al. Mutant cohesin in premature ovarian failure. N Engl J Med 370:943-949 (2014) PMID:24597867 [POF8]
- Wang J et al. Mutations in HFM1 in recessive primary ovarian insufficiency. N Engl J Med 370:972-4 (2014) PMID:24597873 [POF9]
- AlAsiri S et al. Exome sequencing reveals MCM8 mutation underlies ovarian failure and chromosomal instability. J Clin Invest 125:258-62 (2015) PMID:25437880 [POF10]
- Qin Y et al. CSB-PGBD3 Mutations Cause Premature Ovarian Failure. PLoS Genet 11:e1005419 (2015) PMID:26218421 [POF11]
- de Vries L et al. Exome sequencing reveals SYCE1 mutation associated with autosomal recessive primary ovarian insufficiency. J Clin Endocrinol Metab 99:E2129-32 (2014) PMID:25062452 [POF12]
- Guo T et al. Mutations in MSH5 in primary ovarian insufficiency. Hum Mol Genet 26:1452-1457 (2017) PMID:28175301 [POF13]
- Franca MM et al. Identification of the first homozygous 1-bp deletion in GDF9 gene leading to primary ovarian insufficiency by using targeted massively parallel sequencing. Clin Genet 93:408-411 (2018) PMID:29044499 [POF14]
- Fouquet B et al. A homozygous FANCM mutation underlies a familial case of non-syndromic primary ovarian insufficiency. Elife 6:e30490 (2017) PMID:29231814 [POF15]
- Zhang D et al. Basonuclin 1 deficiency is a cause of primary ovarian insufficiency. Hum Mol Genet 27:3787-3800 (2018) PMID:30010909 [POF16]
- Zhang YX et al. XRCC2 mutation causes premature ovarian insufficiency as well as non-obstructive azoospermia in humans. Clin Genet 95:442-443 (2019) PMID:30489636 [POF17]
- Fan S et al. Homozygous mutations in C14orf39/SIX6OS1 cause non-obstructive azoospermia and premature ovarian insufficiency in humans. Am J Hum Genet 108:324-336 (2021) PMID:33508233 [POF18]
- Felipe-Medina N et al. A missense in HSF2BP causing primary ovarian insufficiency affects meiotic recombination by its novel interactor C19ORF57/BRME1. Elife 9:e56996 (2020) PMID:32845237 [POF19]
- Carlosama C et al. A homozygous donor splice-site mutation in the meiotic gene MSH4 causes primary ovarian insufficiency. Hum Mol Genet 26:3161-3166 (2017) PMID:28541421 [POF20]
- Tucker EJ et al. TP63-truncating variants cause isolated premature ovarian insufficiency. Hum Mutat 40:886-892 (2019) PMID:30924587 [POF21]
- Wu H et al. Homozygous missense mutation in CCDC155 disrupts the transmembrane distribution of CCDC155 and SUN1, resulting in non-obstructive azoospermia and premature  ovarian insufficiency in humans. Hum Genet 141:1795-1809 (2022) PMID:35587281 [POF22]
- Caburet S et al. A truncating MEIOB mutation responsible for familial primary ovarian insufficiency abolishes its interaction with its partner SPATA22 and their  recruitment to DNA double-strand breaks. EBioMedicine 42:524-531 (2019) PMID:31000419 [POF23]
- He WB et al. Homozygous variants in SYCP2L cause premature ovarian insufficiency. J Med Genet 58:168-172 (2021) PMID:32303603 [POF24]
- Yao C et al. Bi-allelic SPATA22 variants cause premature ovarian insufficiency and nonobstructive azoospermia due to meiotic arrest. Clin Genet 101:507-516 (2022) PMID:35285020 [POF25]
- Tang S et al. MGA loss-of-function variants cause premature ovarian insufficiency. J Clin Invest 134:183758 (2024) PMID:39545409 [POF26]
